Eif3d: innate immunity interactions
Curated in InnateDB. Organism: Mus musculus.

Eed physically associates with Eif3d (physical association). coimmunoprecipitation, stem cell, embryo, PMID 24457600